Others PropionateMetabolism in an unnamed organism
Subsystem of plata_orig_xml (BioModels MODEL2408040005), a genome-scale metabolic model of an unnamed organism. It holds 1 reaction and 1 gene.

1. Propionate-CoA ligase, EC 6.2.1.17
   ATP + Coenzyme_A + Propionate n C30 => AMP + Propanoyl_CoA + Diphosphate  (cytoplasm)
   Genes: PFF1350c